Reaction: protoporphyrin IX [side 1] = protoporphyrin IX [side 2]
Mass and charge balanced. Transport between compartments.
Compounds:
- protoporphyrin IX (MNXM1364476; chebi:57306), C34H32N4O4, charge -2, SMILES C=CC1=C(C)C2=N/C1=C\C1=C(C)C(CCC(=O)[O-])=C(/C=C3\N=C(/C=C4\N/C(=C\2)C(C=C)=C4C)C(C)=C3CCC(=O)[O-])N1

The same reaction in each source database:
- BiGG: Protoporphyrin [model boundary] = Protoporphyrin [extracellular]
- BiGG: Protoporphyrin [mitochondrion] = Protoporphyrin [cytosol]
- VMH: Protoporphyrin [cytosol] => Protoporphyrin [mitochondrion]

Names: Exchange of Protoporphyrin; HMR 4756

Source identifiers: BiGG EX_ppp9_e, BiGG HMR_4756, VMH HMR_4756
MetaNetX MNXR157055
